Pathway: ubiquinone biosynthesis
Organism: Shigella dysenteriae serotype 1 (strain Sd197)

Class: Cofactor biosynthesis

Member: 4-hydroxybenzoate octaprenyltransferase, gene ubiA (SDY_4534), UniProt Q327U7, EC 2.5.1.39
  all-trans-octaprenyl diphosphate + 4-hydroxybenzoate = 4-hydroxy-3-(all-trans-octaprenyl)benzoate + diphosphate [RHEA:27782]
  Cofactors: Mg(2+)
  Location: Cell inner membrane; Multi-pass membrane protein
  Evidence for the pathway: by sequence model
Member: Chorismate pyruvate-lyase, gene ubiC (SDY_4535), UniProt Q327U6, EC 4.1.3.40
  chorismate = 4-hydroxybenzoate + pyruvate [RHEA:16505]
  Location: Cytoplasm
  Function: Removes the pyruvyl group from chorismate, with concomitant aromatization of the ring, to provide 4-hydroxybenzoate (4HB) for the ubiquinone pathway.
  Evidence for the pathway: by sequence model
Member: 3-octaprenyl-4-hydroxybenzoate carboxy-lyase, gene ubiD (SDY_3902), UniProt Q32A18, EC 4.1.1.98
  a 4-hydroxy-3-(all-trans-polyprenyl)benzoate + H(+) = a 2-(all-trans-polyprenyl)phenol + CO2 [RHEA:41680]
  Cofactors: prenylated FMN, Mn(2+)
  Location: Cell membrane; Peripheral membrane protein
  Evidence for the pathway: by sequence model
Member: Ubiquinone/menaquinone biosynthesis C-methyltransferase UbiE, gene ubiE (SDY_3910), UniProt Q32A11, EC 2.1.1.163, 2.1.1.201
  a 2-demethylmenaquinol + S-adenosyl-L-methionine = a menaquinol + S-adenosyl-L-homocysteine + H(+) [RHEA:42640]
  a 2-methoxy-6-(all-trans-polyprenyl)benzene-1,4-diol + S-adenosyl-L-methionine = a 5-methoxy-2-methyl-3-(all-trans-polyprenyl)benzene-1,4-diol + S-adenosyl-L-homocysteine + H(+) [RHEA:28286]
  Function: Methyltransferase required for the conversion of demethylmenaquinol (DMKH2) to menaquinol (MKH2) and the conversion of 2-polyprenyl-6-methoxy-1,4-benzoquinol (DDMQH2) to 2-polyprenyl-3-methyl-6-methoxy-1,4-benzoquinol (DMQH2).
  Evidence for the pathway: by sequence model
Member: Ubiquinone biosynthesis O-methyltransferase, gene ubiG (SDY_2424), UniProt Q32DV8, EC 2.1.1.222, 2.1.1.64
  a 3-demethylubiquinol + S-adenosyl-L-methionine = a ubiquinol + S-adenosyl-L-homocysteine + H(+) [RHEA:44380]
  a 3-(all-trans-polyprenyl)benzene-1,2-diol + S-adenosyl-L-methionine = a 2-methoxy-6-(all-trans-polyprenyl)phenol + S-adenosyl-L-homocysteine + H(+) [RHEA:31411]
  Function: O-methyltransferase that catalyzes the 2 O-methylation steps in the ubiquinone biosynthetic pathway.
  Evidence for the pathway: by sequence model
Regulator: Probable protein kinase UbiB, gene ubiB (SDY_3908), UniProt Q32A13, EC 2.7.-.-
  Location: Cell inner membrane; Multi-pass membrane protein
  Function: Is probably a protein kinase regulator of UbiI activity which is involved in aerobic coenzyme Q (ubiquinone) biosynthesis.
